Type: synthetic organic

Targets:
doublecortin like kinase 2 [DCLK2] (inhibitor, inhibition; pKd 6.7; human; PMID 20832753)
mitogen-activated protein kinase 7 [MAPK7] (inhibitor, inhibition, selective; pKd 7.1; human; PMID 20832753)
polo like kinase 4 [PLK4] (inhibitor, inhibition; pKd 6.2; human; PMID 20832753)
tyrosine kinase non receptor 1 [TNK1] (inhibitor, inhibition; pKd 6.1; human; PMID 20832753)

Ligand: XMD8-92